a 5'-end NTP-ribonucleotide-RNA + H2O = a 5'-end phospho-ribonucleoside-ribonucleotide-RNA + diphosphate + H(+)
Rhea reaction RHEA:57540

Left side:
- a 5'-end NTP-ribonucleotide-RNA: GENERIC:14920; reactive part 5'-NTP-ribonucleotide residue (CHEBI:141855)
- H2O [water]: CHEBI:15377; formula H2O, charge 0; SMILES O
Right side:
- a 5'-end phospho-ribonucleoside-ribonucleotide-RNA: GENERIC:14919; reactive part 5'-phospho-ribonucleoside-ribonucleotide residue (CHEBI:141856)
- diphosphate [diphosphate(3−)]: CHEBI:33019; formula HO7P2, charge -3; SMILES O=P([O-])([O-])OP(=O)([O-])O
- H(+) [hydron]: CHEBI:15378; formula H, charge 1; SMILES [H+]
Reaction SMILES (left to right): *O[C@H]1[C@@H](O)[C@H](*)O[C@@H]1COP(=O)([O-])O[C@H]1[C@@H](O)[C@H](*)O[C@@H]1COP(=O)([O-])OP(=O)([O-])OP(=O)([O-])[O-].[H]O[H]>>*O[C@H]1[C@@H](O)[C@H](*)O[C@@H]1COP(=O)([O-])O[C@H]1[C@@H](O)[C@H](*)O[C@@H]1COP(=O)([O-])[O-].O=P([O-])([O-])OP(=O)([O-])O.[H+]
Status: approved, chemically balanced.
Comment: RHEA:57540 part-of RHEA:57528
General form of 1 reaction(s):
- a 5'-end triphospho-guanosine-ribonucleotide-tRNA(His) + H2O = a 5'-end phospho-guanosine-ribonucleotide-tRNA(His) + diphosphate + H(+) (RHEA:57524)

Literature: PMID:24548272, PMID:27484477, PMID:22456265
